Amot (MGI:MGI:108440)
GO-CAM causal activity model. Organism: Mus musculus.

Annotated activities:
- Amot acts causally upstream of or within chemotaxis [PMID 12902404]
- Amot acts causally upstream of or within blood vessel morphogenesis [PMID 17699752]
- Amot acts causally upstream of or within negative regulation of angiogenesis [GO_REF:0000008]
- Amot acts causally upstream of or within blood vessel endothelial cell migration (results in movement of blood vessel endothelial cell) [PMID 17699752]
- Amot acts causally upstream of or within regulation of cell migration [GO_REF:0000008]
- Amot acts causally upstream of or within intracellular protein localization (occurs in blood vessel endothelial cell; primary input Rhoa) [PMID 18824598]
- Amot acts causally upstream of or within gastrulation with mouth forming second [PMID 12676095]
- Amot acts causally upstream of or within intracellular protein localization [GO_REF:0000008]
- Amot acts causally upstream of or within in utero embryonic development [PMID 12676095]
- Amot acts causally upstream of or within actin cytoskeleton organization (occurs in blood vessel endothelial cell) [PMID 17699752]
- Amot acts causally upstream of or within regulation of small GTPase mediated signal transduction [PMID 17699752]
- Amot acts causally upstream of or within vasculogenesis [PMID 12902404]
- Amot acts causally upstream of or within negative regulation of GTPase activity (input Rac1) [PMID 17699752]
- Amot acts causally upstream of or within hippo signaling [GO_REF:0000008]
- Amot acts causally upstream of or within establishment of cell polarity involved in ameboidal cell migration (occurs in blood vessel endothelial cell) [PMID 18824598]
- Amot acts causally upstream of or within positive regulation of embryonic development [PMID 12676095]
- Amot acts causally upstream of or within cell migration involved in gastrulation (occurs in embryo endoderm) [PMID 12676095]
- Amot has protein binding; input Pals2 [PMID 18824598]
- Amot has protein binding; input Mpdz [PMID 18824598]
- Amot has protein binding; input Amotl1 [PMID 19590046]
- Amot has protein binding; input Flna [PMID 18824598]
- Amot has protein binding; input Pals1 [PMID 18824598]
- Amot has protein binding; input Lin7a [PMID 18824598]
- Amot has protein binding; input Plekhg5 [PMID 18824598]
- Amot has protein binding; input Patj [PMID 18824598]
- Amot has signaling receptor activity [GO_REF:0000008]
Other statements:
- Amot (located in bicellular tight junction (part of epithelial cell; part of liver)) [PMID 17397395]
- Amot (located in bicellular tight junction (part of epithelial cell; part of pancreas)) [PMID 17397395]
- Amot (located in bicellular tight junction (part of epithelial cell; part of salivary gland epithelium)) [PMID 17397395]
- Amot (located in cytoplasmic vesicle) [PMID 17397395]
- Amot (located in endocytic vesicle) [GO_REF:0000008]
- Amot (located in external side of plasma membrane) [GO_REF:0000008]
- Amot (located in lamellipodium) [GO_REF:0000008]
- Amot (located in ruffle) [GO_REF:0000008]